L-rhamnose degradation in Escherichia coli (strain 55989 / EAEC)

Class: Carbohydrate degradation

Sub-pathway: glycerone phosphate from L-rhamnose
Step 1 of 3: L-rhamnose isomerase, gene rhaA (EC55989_4381), UniProt B7L9F3, EC 5.3.1.14
  L-rhamnopyranose = L-rhamnulose [RHEA:23160]
  Cofactors: Mn(2+)
  Location: Cytoplasm
  Function: Catalyzes the interconversion of L-rhamnose and L-rhamnulose.
  Evidence for the pathway: by sequence model
Step 2 of 3: Rhamnulokinase, gene rhaB (EC55989_4382), UniProt B7L9G0, EC 2.7.1.5
  L-rhamnulose + ATP = L-rhamnulose 1-phosphate + ADP + H(+) [RHEA:20117]
  Cofactors: Mg(2+)
  Evidence for the pathway: by sequence model
Step 3 of 3: Rhamnulose-1-phosphate aldolase, gene rhaD (EC55989_4380), UniProt B7L9F8, EC 4.1.2.19
  L-rhamnulose 1-phosphate = (S)-lactaldehyde + dihydroxyacetone phosphate [RHEA:19689]
  Cofactors: Zn(2+)
  Location: Cytoplasm
  Evidence for the pathway: by sequence model
